[histone H3]-trimethyl-L-lysine27 demethylase
EC 1.14.11.68
Class: Oxidoreductases > Acting on paired donors, with incorporation or reduction of molecular oxygen > With 2-oxoglutarate as one donor, and incorporation of one atom of oxygen into each donor
Systematic name: [histone H3]-N6,N6,N6-trimethyl-L-lysine27,2-oxoglutarate:oxygen oxidoreductase
Also called: KDM6A (gene name); KDM6C (gene name); UTX (gene name); UTY (gene name); JMJD3 (gene name)

Reaction
  a [histone H3]-N6,N6,N6-trimethyl-L-lysine27 + 2 2-oxoglutarate + 2 O2 = a [histone H3]-N6-methyl-L-lysine27 + 2 succinate + 2 formaldehyde + 2 CO2 (overall reaction)
  (1a) a [histone H3]-N6,N6,N6-trimethyl-L-lysine27 + 2-oxoglutarate + O2 = a [histone H3]-N6,N6-dimethyl-L-lysine27 + succinate + formaldehyde + CO2
  (1b) a [histone H3]-N6,N6-dimethyl-L-lysine27 + 2-oxoglutarate + O2 = a [histone H3]-N6-methyl-L-lysine27 + succinate + formaldehyde + CO2

Reactions in KEGG
  Protein N6,N6-dimethyl-L-lysine + 2-Oxoglutarate + Oxygen <=> Protein N6-methyl-L-lysine + Succinate + Formaldehyde + CO2 (R09510)
  Protein N6,N6,N6-trimethyl-L-lysine + 2 2-Oxoglutarate + 2 Oxygen <=> Protein N6-methyl-L-lysine + 2 Succinate + 2 Formaldehyde + 2 CO2 (R12459)
  Protein N6,N6,N6-trimethyl-L-lysine + 2-Oxoglutarate + Oxygen <=> Protein N6,N6-dimethyl-L-lysine + Succinate + Formaldehyde + CO2 (R12460)

Substrates
  [histone H3]-N6,N6,N6-trimethyl-L-lysine27; 2-oxoglutarate; O2; [histone H3]-N6,N6-dimethyl-L-lysine27

Products
  [histone H3]-N6-methyl-L-lysine27; succinate; formaldehyde; CO2; [histone H3]-N6,N6-dimethyl-L-lysine27

Comment
  Requires iron(II). This entry describes a group of enzymes that demethylate N-methylated L-lysine residues at position 27 of histone H3 (H3K27). The enzymes are dioxygenases and act by hydroxylating the methyl group, forming an unstable hemiaminal that leaves as formaldehyde. They can act on tri- and di-methylated forms, but have no activity with the mono-methylated form.

Orthologs
  lysine-specific demethylase 6C (UTY, KDM6C, K23742): human UTY
  lysine-specific demethylase 6B (KDM6B, JMJD3, K11448): human KDM6B
  lysine-specific demethylase 6A (UTX, KDM6A, K11447): human KDM6A

History
  EC 1.14.11.68 created 2019

References
  De Santa F et al. The histone H3 lysine-27 demethylase Jmjd3 links inflammation to inhibition of polycomb-mediated gene silencing. Cell 130:1083-94 (2007) PMID:17825402
  Hong S et al. Identification of JmjC domain-containing UTX and JMJD3 as histone H3 lysine 27 demethylases. Proc Natl Acad Sci U S A 104:18439-44 (2007) PMID:18003914
  Lan F et al. A histone H3 lysine 27 demethylase regulates animal posterior development. Nature 449:689-94 (2007) PMID:17851529
  Lee MG et al. Demethylation of H3K27 regulates polycomb recruitment and H2A ubiquitination. Science 318:447-50 (2007) PMID:17761849
  Xiang Y et al. JMJD3 is a histone H3K27 demethylase. Cell Res 17:850-7 (2007) PMID:17923864
